# FRIGIDA-like protein 1/2
KEGG ortholog K27812
Symbol: FRL1_2

[Functional classification]
- KEGG Orthology (KO) > Not Included in Pathway or Brite > Unclassified: genetic information processing > Transcription

[Genes in model organisms]
- Arabidopsis thaliana (thale cress): FRL2, FRL1

[References]
- Choi K et al. The FRIGIDA complex activates transcription of FLC, a strong flowering repressor in Arabidopsis, by recruiting chromatin modification factors. Plant Cell 23:289-303 (2011) PMID:21282526
- Schlappi MR. FRIGIDA LIKE 2 is a functional allele in Landsberg erecta and compensates for a nonsense allele of FRIGIDA LIKE 1. Plant Physiol 142:1728-38 (2006) PMID:17056759
